# Neuron-specific SWI/SNF ATP-dependent chromatin remodeling complex, ARID1B-SMARCA2 variant
Organism: Mus musculus
Complex Portal accession: CPX-1258
Also called: neuron-specific BAF ATP-dependent chromatin remodeling complex; neuron-specific SWI/SNF ATP-dependent chromatin remodelling complex; neuron-specific SWI/SNF complex; neuron-specific SWItch/Sucrose Non-Fermentable complex; neuron-specific BAF complex; neuron-specific BRG1-associated factors complex; neuron-specific BRM-associated factors complex; neuron-specific mSWI/SNF complex; nBAF complex; neuron-specific Brahma complex

An ATP-dependent chromatin remodeling complex which is recruited to tissue- and lineage-specific promoters and enhancers of target genes and then alters chromatin structure. The precise process is undefined but the complex appears to reduce the superhelicity of the promoter region DNA around nucleosomes and may produce short DNA loops that are detached from the the nucleosomes, enabling access to the promoter region for a range of transcription factors and the pre-initiation complex (PIC). The complex also plays a role in double-strand break and nucleotide excision repair mechanisms and in the decatenation of newly replicated sister chromatids, a requirement for proper chromosome segregation during mitosis. Also targeted to chromatin by phosphatidylinositol-4,5-bisphosphate which promotes the complex binding to actin filaments. The complex additionally interacts with a range of nuclear receptors and the vitamin D receptor (Vdr, P48281) via Smarcd subunits. The neuron-specific SWI/SNF complex is critical for the proliferation of post-mitotic neurons and regulates genes specific for dendritic growth by binding tightly with Crest (Q8BW22). In this variant of the complex transcriptional activation is probably driven by the presence of the Arid1b subunit. Removes Polycomb repressive complex 1 and 2 (PRC1 and PRC2) resulting in promoter activation via deubiquitination of H2AK119 and demethylation of H3K27. Activates, among others, transcription of oestrogen-responsive genes, glucocorticoid receptor-dependent genes and genes activating the Notch-signalling pathway. During neural development a switch from a progenitor to a post-mitotic chromatin remodeling mechanism occurs as neurons exit the cell cycle and become committed to their adult state. This process requires a switch of two subunits: Actl6a (Q9Z2N8) is replaced by Actl6b and Phf10 (Q9D8M7) replaced by Dpf1 or Dpf3 in neuron-specific SWI/SNF complexes. The SWI/SNF complexes have been reported as consisting of 8 to 14 subunits. It is likely that the two ATPases, Smarca2/Brm (this complex) and Smarca4/Brg1 (CPX-1259) do not co-occur in the same complex. Smarcd1 (Baf60a) and Smarcd3 (Baf60c) as well as Dpf1 and Dpf3 also may not co-occur. Mutations in several subunits affect tissue and developmental processes such as nervous system and cardiac development and maintenance of pluripotency resulting in tumorigenesis or the development of intellectual disorders.

Properties: MW approximately 2 MDa. May contain 2 instances of each subunit as calculated total MW for all subunits is approximately 1 MDa. While the complex is recruited to chromatin by lineage-specific transcription factors it also binds directly to the DNA via several of its subunits, such as Arid1b, Smarcb1 and Smarce1. Smarce1 also has DNA binding-bending activity. Dpf3 specifically binds acetylated histones 3 and 4: H3K14ac, H3K9ac, H4K5ac, H4K8ac, H4K12ac and H4K16ac.

Gene Ontology: regulation of G1/S transition of mitotic cell cycle (GO:2000045); positive regulation of double-strand break repair (GO:2000781); regulation of nucleotide-excision repair (GO:2000819); nBAF complex (GO:0071565); chromatin remodeling (GO:0006338); double-stranded DNA binding (GO:0003690); ATPase activity (GO:0016887); chromatin (GO:0000785); regulation of mitotic metaphase/anaphase transition (GO:0030071); ATP binding (GO:0005524); DNA binding, bending (GO:0008301); phosphatidylinositol-4,5-bisphosphate binding (GO:0005546); positive regulation of cell differentiation (GO:0045597); regulation of transcription from RNA polymerase II promoter (GO:0006357); regulation of G0 to G1 transition (GO:0070316); ATPase-dependent chromatin remodeler activity (GO:0140658)

Components:
Arid1b (UniProt E9Q6R4)
Smarce1 (SWI/SNF-related matrix-associated actin-dependent regulator of chromatin subfamily E member 1, UniProt O54941)
Dpf3 (Zinc finger protein DPF3, UniProt P58269)
Actb (Actin, cytoplasmic 1, UniProt P60710)
Smarcc1 (SWI/SNF complex subunit SMARCC1, UniProt P97496)
Smarcd1 (SWI/SNF-related matrix-associated actin-dependent regulator of chromatin subfamily D member 1, UniProt Q61466)
Smarca2 (SWI/SNF-related matrix-associated actin-dependent regulator of chromatin subfamily A member 2, UniProt Q6DIC0)
Smarcd3 (SWI/SNF-related matrix-associated actin-dependent regulator of chromatin subfamily D member 3, UniProt Q6P9Z1)
Smarcc2 (SWI/SNF complex subunit SMARCC2, UniProt Q6PDG5)
Actl6b (Actin-like protein 6B, UniProt Q99MR0)
Dpf1 (Zinc finger protein neuro-d4, UniProt Q9QX66)
Smarcb1 (SWI/SNF-related matrix-associated actin-dependent regulator of chromatin subfamily B member 1, UniProt Q9Z0H3)

EC: 3.6.4
Evidence: biological system reconstruction evidence based on inference from background scientific knowledge used in manual assertion (ECO:0005547)
References: PMID 11790558, PMID 18809673, PMID 23644491, PMID 11073988, PMID 9843504, PMID 28408647, PMID 10884406, PMID 9845365, PMID 12620226, PMID 28695822